MNXR147927: cysteine-S-conjugate beta-lyase

Reaction: pyruvate (MNXM23) + NH4(+) (MNXM729302) + an alkyl thiol (MNXM96537) = an S-alkyl-L-cysteine (MNXM726956) + H2O (WATER)
Not balanced or not checked.
Compounds:
- pyruvate (MNXM23; chebi:15361), C3H3O3, charge -1, SMILES CC(=O)C(=O)[O-]
- NH4(+) (MNXM729302; chebi:28938), H4N, charge 1, SMILES [H][N+]([H])([H])[H]
- an alkyl thiol (MNXM96537; chebi:47908), H4S*, charge 0, SMILES [H]S[*]([H])([H])[H]
- an S-alkyl-L-cysteine (MNXM726956; metacycM:S-Alkyl-L-Cysteines), C3H6NO2S*, charge 0, SMILES [*]SC[C@H]([NH3+])C(=O)[O-]
- H2O (WATER; mnx:WATER), H2O, charge 0, SMILES [H]O[H]
EC numbers: 4.4.1.13 (cysteine-S-conjugate beta-lyase)

The same reaction in each source database:
- MetaCyc S-ALKYLCYSTEINE-LYASE-RXN: an S-alkyl-L-cysteine + H2O => an alkyl-thiol + pyruvate + ammonium
